4-chlorocatechol degradation (MetaCyc pathway; reactions matched in BKMS-react)

1. 4-carboxymethylenebut-2-en-4-olide + H2O = 4-oxohex-2-enedioate
   enzyme: carboxymethylenebutenolidase (EC 3.1.1.45) [Saccharomyces cerevisiae S288C YDL086W; Escherichia coli K-12 ysgA]
   note: natural substrates
   ids: KEGG R03893,R06838; MetaCyc CARBOXYMETHYLENEBUTENOLIDASE-RXN,RXN-9868; BRENDA BR11718,BS364273
2. (2R)-2-chloro-2,5-dihydro-5-oxofuran-2-acetate = 3-chloro-cis,cis-muconate
   enzyme: Muconate cycloisomerase (EC 5.5.1.1); Chloromuconate cycloisomerase (EC 5.5.1.7)
   note: natural substrates
   ids: KEGG R04259; MetaCyc RXN-9892; BRENDA BR265,BS399535
3. 3-oxoadipate + NADP+ = 2-maleylacetate + NADPH + H+
   enzyme: maleylacetate reductase (EC 1.3.1.32)
   note: NAD+ (see R02988); natural substrates
   ids: KEGG R02989; MetaCyc MALEYLACETATE-REDUCTASE-RXN; BRENDA BR36814
4. 3-oxoadipate + NAD+ = 2-maleylacetate + NADH + H+
   enzyme: maleylacetate reductase (EC 1.3.1.32)
   note: NADP+ (see R02989); natural substrates
   ids: KEGG R02988; MetaCyc MALEYLACETATE-REDUCTASE-RXN_WOP; BRENDA BR36814_WOP
5. 4-chlorocatechol + O2 = (2E,4Z)-3-chlorohexa-2,4-dienedioate
   enzyme: catechol 1,2-dioxygenase (EC 1.13.11.1);  (EC 1.13.11.M6)
   note: catechol 1,2-dioxygenase; natural substrates
   ids: KEGG R04258; MetaCyc RXN-9870; BRENDA BS260575
6. 2-Chloro-2,5-dihydro-5-oxofuran-2-acetate <=> cis-4-Carboxymethylenebut-2-en-4-olide + Hydrochloric acid
   enzyme:  (EC SPONTANEOUS)
   note: spontaneous; natural substrates
   ids: KEGG R04500; MetaCyc RXN-9893
Gene names in square brackets are Swiss-Prot proteins with that EC number.